carbazole degradation

Source: MetaCyc pathway diagram

Processes:
1. O2 + 9H carbazole + NAD(P)H + H+ => 2'-aminobiphenyl-2,3-diol + NAD(P)+
   catalysed by: CARDO (Fdr, carbazole 1,9a-dioxygenase ferredoxin component, carbazole 1,9a-dioxygenase terminal oxygenase component)
2. 2'-aminobiphenyl-2,3-diol + O2 => (2E,4E)-6-(2-aminophenyl)-2-hydroxy-6-oxohexa-2,4-dienoate + H+
   catalysed by: 2'-aminobiphenyl-2,3-diol dioxygenase complex (2'-aminobiphenyl-2,3-diol 1,2-dioxygenase Bb subunit, 2'-aminobiphenyl-2,3-diol 1,2-dioxygenase Ba subunit)
3. H2O + (2E,4E)-6-(2-aminophenyl)-2-hydroxy-6-oxohexa-2,4-dienoate => (2E)-2-hydroxypenta-2,4-dienoate + anthranilate + H+
   catalysed by: CarC
4. (2E)-2-hydroxypenta-2,4-dienoate => 2-oxopent-4-enoate
5. 2-oxopent-4-enoate <=> (2Z)-2-hydroxypenta-2,4-dienoate
   catalysed by: YwhB

Identifier: PWY-6550
